Reactions and enzymes of one metabolic pathway
1. NADH + 2-methyl-1,4-naphthoquinone = NAD+ + 2-methyl-1,4-naphthoquinol
   enzyme: NADH:ubiquinone reductase (H+-translocating) (EC 7.1.1.2) [Homo sapiens NDUFS1, NDUFS2, NDUFS3, NDUFS7, NDUFS8, NDUFV1, NDUFV2, MT-ND1, MT-ND2, MT-ND3, MT-ND4L, MT-ND4; Mus musculus Ndufs1, Ndufs2, Ndufs3, Ndufs7, Ndufs8, Ndufv1, Ndufv2, Mtnd1, mt-Nd2, mt-Nd3, Mtnd4l, Mtnd4; Arabidopsis thaliana At1g79010, At1g16700, EMB1467, NAD7, NAD9, At5g11770, At5g08530, At4g02580, ND1, ND2, ND3, ND4L; Bacillus subtilis subsp. subtilis str. 168 ahpF]; NADH:ubiquinone reductase (Na+-transporting) (EC 7.2.1.1); carbonyl reductase (NADPH) (EC 1.1.1.184) [Homo sapiens CBR1, CBR3, DHRS4; Mus musculus Cbr1, Cbr2, Cbr3, Dhrs4]; prostaglandin-F synthase (EC 1.1.1.188) [Homo sapiens AKR1C3]; nicotine blue oxidoreductase (EC 1.1.1.328); NADH peroxidase (EC 1.11.1.1); rubredoxin-NAD+ reductase (EC 1.18.1.1); methylenetetrahydrofolate reductase [NAD(P)H] (EC 1.5.1.20) [Saccharomyces cerevisiae S288C MET12; Bacillus subtilis subsp. subtilis str. 168 yitJ]; flavin reductase (NADPH) (EC 1.5.1.30) [Homo sapiens BLVRB; Mus musculus Blvrb]; methylenetetrahydrofolate reductase (NADH) (EC 1.5.1.54) [Escherichia coli K-12 metF; Arabidopsis thaliana MTHFR1, MTHFR2]; NAD(P)H dehydrogenase (quinone) (EC 1.6.5.2) [Homo sapiens NQO1; Mus musculus Nqo1; Escherichia coli K-12 chrR, kefF, kefG, nfsB, wrbA, qorB; Arabidopsis thaliana FQR1, At4g27270, At4g36750, At5g58800, NQR]; NADH:quinone reductase (non-electrogenic) (EC 1.6.5.9) [Saccharomyces cerevisiae S288C NDE1, NDE2, NDI1; Escherichia coli K-12 ndh; Arabidopsis thaliana NDA1, NDA2, NDB1, NDB2, NDB3, NDB4, NDC1]; nitrate reductase (NADH) (EC 1.7.1.1) [Arabidopsis thaliana NIA1, NIA2]
   note: natural substrates
   ids: MetaCyc NADH-DEHYDROGENASE-QUINONE-RXN; SABIO-RK 10112,11188; BRENDA BS259455,BS259497,BS260212_WOP
2. geranylgeranyl diphosphate + menadiol = menaquinol-4 + diphosphate
   enzyme:  (EC 2.5.1.M22)
   note: natural substrates
   ids: MetaCyc RXN-19669
3. phylloquinone + H2O = menadione + phytol
   enzyme:  (EC 3.7.1)
   note: natural substrates
   ids: MetaCyc RXN-19670
Gene names in square brackets are Swiss-Prot proteins with that EC number.

Pathway: menaquinol-4 biosynthesis II (MetaCyc pathway; reactions matched in BKMS-react)